Automatic matches of the figure's words to Homo sapiens gene names (unchecked): TLR4, MYD88, SRC, IRAK4, TEC, STAT1, STAT3, TRAF6

Caption: Inhibition mechanism of IL-12 production through interaction of TIM-3 and Gal-9. Graphic representation of the TLR4-signaling pathway (black arrows) when activated by LPS (to simplify, not all proteins involved are shown), which induces phosphorylation of diverse nuclear factors, such as NF-κB (p50-p65), AP-1, and STAT1. These nuclear factors induce production of proinflammatory molecules like IL-12. When TIM-3 interacts with Gal-9, phosphorylation of the intracellular portion of TIM-3 is induced and activates the regulatory pathway mediated by this protein. While we do not yet know the precise inhibition mechanism in macrophages, studies have identified a decrease in STAT1 phosphorylation and an increase in STAT3 phosphorylation (red arrows). The result of this change is reduced IL-12 production and increased IL-23 production.
Paper: Receptors That Inhibit Macrophage Activation: Mechanisms and Signals of Regulation and Tolerance. Ranferi Ocaña-Guzman, et al. J Immunol Res. 2018;2018:8695157. PMC5828319, Figure 2
Pathway figure: Inhibition mechanism of IL-12 production through interaction of TIM-3 and Gal-9
